(19Z,22Z,25Z,28Z)-tetratriacontatetraenoyl-CoA + malonyl-CoA + H(+) = 3-oxo-(21Z,24Z,27Z,30Z)-hexatriacontatetraenoyl-CoA + CO2 + CoA
Rhea reaction RHEA:36923

Left side:
- (19Z,22Z,25Z,28Z)-tetratriacontatetraenoyl-CoA [(19Z,22Z,25Z,28Z)-tetratriacontatetraenoyl-CoA(4−)]: CHEBI:74291; formula C55H90N7O17P3S, charge -4; SMILES CCCCC/C=C\C/C=C\C/C=C\C/C=C\CCCCCCCCCCCCCCCCCC(=O)SCCNC(=O)CCNC(=O)[C@H](O)C(C)(C)COP(=O)([O-])OP(=O)([O-])OC[C@H]1O[C@@H](n2cnc3c(N)ncnc32)[C@H](O)[C@@H]1OP(=O)([O-])[O-]
- malonyl-CoA [malonyl-CoA(5−)]: CHEBI:57384; formula C24H33N7O19P3S, charge -5; SMILES CC(C)(COP(=O)([O-])OP(=O)([O-])OC[C@H]1O[C@@H](n2cnc3c(N)ncnc32)[C@H](O)[C@@H]1OP(=O)([O-])[O-])[C@@H](O)C(=O)NCCC(=O)NCCSC(=O)CC(=O)[O-]
- H(+) [hydron]: CHEBI:15378; formula H, charge 1; SMILES [H+]
Right side:
- 3-oxo-(21Z,24Z,27Z,30Z)-hexatriacontatetraenoyl-CoA [(21Z,24Z,27Z,30Z)-3-oxohexatriacontatetraenoyl-CoA(4−)]: CHEBI:74292; formula C57H92N7O18P3S, charge -4; SMILES CCCCC/C=C\C/C=C\C/C=C\C/C=C\CCCCCCCCCCCCCCCCCC(=O)CC(=O)SCCNC(=O)CCNC(=O)[C@H](O)C(C)(C)COP(=O)([O-])OP(=O)([O-])OC[C@H]1O[C@@H](n2cnc3c(N)ncnc32)[C@H](O)[C@@H]1OP(=O)([O-])[O-]
- CO2 [carbon dioxide]: CHEBI:16526; formula CO2, charge 0; SMILES O=C=O
- CoA [coenzyme A(4−)]: CHEBI:57287; formula C21H32N7O16P3S, charge -4; SMILES CC(C)(COP(=O)([O-])OP(=O)([O-])OC[C@H]1O[C@@H](n2cnc3c(N)ncnc32)[C@H](O)[C@@H]1OP(=O)([O-])[O-])[C@@H](O)C(=O)NCCC(=O)NCCS
Reaction SMILES (left to right): CCCCC/C=C\C/C=C\C/C=C\C/C=C\CCCCCCCCCCCCCCCCCC(=O)SCCNC(=O)CCNC(=O)[C@H](O)C(C)(C)COP(=O)([O-])OP(=O)([O-])OC[C@H]1O[C@@H](N2C=NC3=C2N=CN=C3N)[C@H](O)[C@@H]1OP(=O)([O-])[O-].CC(C)(COP(=O)([O-])OP(=O)([O-])OC[C@H]1O[C@@H](N2C=NC3=C2N=CN=C3N)[C@H](O)[C@@H]1OP(=O)([O-])[O-])[C@@H](O)C(=O)NCCC(=O)NCCSC(=O)CC(=O)[O-].[H+]>>CCCCC/C=C\C/C=C\C/C=C\C/C=C\CCCCCCCCCCCCCCCCCC(=O)CC(=O)SCCNC(=O)CCNC(=O)[C@H](O)C(C)(C)COP(=O)([O-])OP(=O)([O-])OC[C@H]1O[C@@H](N2C=NC3=C2N=CN=C3N)[C@H](O)[C@@H]1OP(=O)([O-])[O-].O=C=O.CC(C)(COP(=O)([O-])OP(=O)([O-])OC[C@H]1O[C@@H](N2C=NC3=C2N=CN=C3N)[C@H](O)[C@@H]1OP(=O)([O-])[O-])[C@@H](O)C(=O)NCCC(=O)NCCS
Status: approved, chemically balanced.
Gene Ontology function: GO:0009922 fatty acid elongase activity
Specific form of: a very-long-chain acyl-CoA + malonyl-CoA + H(+) = a very-long-chain 3-oxoacyl-CoA + CO2 + CoA (RHEA:32727)

Enzymes curated in Swiss-Prot (4 proteins, 4 organisms):
- Homo sapiens (Human): ELOVL4, Very long chain fatty acid elongase 4 (Q9GZR5; physiological direction left-to-right; by similarity)
- Macaca fascicularis (Crab-eating macaque) (Cynomolgus monkey): ELOVL4, Very long chain fatty acid elongase 4 (Q95K73; physiological direction left-to-right; by similarity)
- Macaca mulatta (Rhesus macaque): ELOVL4, Very long chain fatty acid elongase 4 (Q3S8M4; physiological direction left-to-right; by similarity)
- Mus musculus (Mouse): Elovl4, Very long chain fatty acid elongase 4 (Q9EQC4; physiological direction left-to-right; curator inference; PMID:22158834)

Literature: PMID:22158834
